Candidate Homo sapiens genes, from OCR of the figure and alias matching: AHR, NFATC1, CYP1B1

Caption: Kynurenine Induces Osteoclastogenesis Via the AhR Signaling Pathway. In the presence of RANKL, KYN induces Raw 264.7 cells to undergo osteoclastogenesis. This is mediated by KYN binding to AhR which translocates to the nucleus. Based on the literature the ligand bound to AhR forms a transcription factor complex with ARNT []. This complex binds to the Xenobiotic responsive elements in the promotor regions of target genes, which here include c-fos, NFATc1 and CYP1B1 [,,,]. The down-stream consequence is osteoclast differentiation and activation of osteoclast bone resorption. These effects can be blocked by pharmacologic inhibition of AhR with the DMF, or genetic inhibition with AhR siRNA. This suggests that inhibiting KYN levels, blocking KYN binding of AhR, or blocking KYN/AhR signaling may be potential therapeutic approaches to limit the role of osteoclast activity in age-associated bone loss or osteoporosis.
Paper: Kynurenine Promotes RANKL-Induced Osteoclastogenesis In Vitro by Activating the Aryl Hydrocarbon Receptor Pathway. Nada H. Eisa, et al. Int J Mol Sci. 2020 Nov;21(21):7931. PMC7662708, Figure 5
Pathway figure: Kynurenine Induces Osteoclastogenesis Via the AhR Signaling Pathway
